Endosulfan
Ictalurus punctatus, Comparative Toxicogenomics Database, MeSH D004726

Endosulfan binds to protein:
- ESR1 (PMID 19913605)
- SHBG (PMID 15081833)
